CRTAC1: innate immunity interactions
Curated in InnateDB. Organism: Homo sapiens.

AQP1 interacts with CRTAC1 (physical association). two hybrid, PMID 25416956